Reaction: H(+) [side 1] + ADP [side 1] + (2E,6E,10E,14E)-geranylfarnesyl diphosphate [side 2] + phosphate [side 1] = ATP [side 1] + (2E,6E,10E,14E)-geranylfarnesyl diphosphate [side 1] + H2O [side 1]
Mass and charge balanced. Transport between compartments.
Compounds:
- H(+) (MNXM1; mnx:PROTON), H, charge 1, SMILES [H+]
- ADP (MNXM40333; chebi:456216), C10H12N5O10P2, charge -3, SMILES NC1=NC=NC2=C1N=CN2[C@@H]1O[C@H](COP(=O)([O-])OP(=O)([O-])[O-])[C@@H](O)[C@H]1O
- (2E,6E,10E,14E)-geranylfarnesyl diphosphate (MNXM732668; chebi:57907), C25H41O7P2, charge -3, SMILES CC(C)=CCC/C(C)=C/CC/C(C)=C/CC/C(C)=C/CC/C(C)=C/COP(=O)([O-])OP(=O)([O-])[O-]
- phosphate (MNXM9; chebi:43474), HO4P, charge -2, SMILES [H]OP(=O)([O-])[O-]
- ATP (MNXM3; chebi:30616), C10H12N5O13P3, charge -4, SMILES NC1=NC=NC2=C1N=CN2[C@@H]1O[C@H](COP(=O)([O-])OP(=O)([O-])OP(=O)([O-])[O-])[C@@H](O)[C@H]1O
- H2O (WATER; mnx:WATER), H2O, charge 0, SMILES [H]O[H]

The same reaction in each source database:
- ModelSEED: H2O [inside] + ATP [inside] + pendp [inside] = ADP [inside] + Phosphate [inside] + H+ [inside] + pendp [outside]

Names: 3.6.3.1-RXN.ce.maizeexp.ALL-TRANS-PENTAPRENYL-DIPHOSPHATE_ALL-TRANS-PENTAPRENYL-DIPHOSPHATE
EC numbers: 3.6.3.1 (Transferred entry: 7.6.2.1)
Source identifiers: ModelSEED rxn37984
MetaNetX MNXR182512
